Reaction: H(+) + 7alpha-hydroxy-5beta-cholestan-3-one + NADPH = NADP(+) + 5beta-cholestane-3alpha,7alpha-diol
Mass and charge balanced.

The same reaction in each source database:
- BiGG: H+ + Nicotinamide adenine dinucleotide phosphate - reduced + 7alpha-Hydroxy-5beta-cholestan-3-one = Nicotinamide adenine dinucleotide phosphate + 3alpha,7alpha-Dihydroxy-5beta-cholestane
- KEGG: 3alpha,7alpha-Dihydroxy-5beta-cholestane + NADP+ <=> 7alpha-Hydroxy-5beta-cholestan-3-one + NADPH + H+
- SABIO-RK: NADP+ + 3alpha,7alpha-Dihydroxy-5beta-cholestane = H+ + NADPH + 7alpha-Hydroxy-5beta-cholestan-3-one
- ModelSEED: NADP + 5beta-Cholestane-3alpha,7alpha-diol = NADPH + H+ + 7alpha-Hydroxy-5beta-cholestan-3-one
- VMH: Nicotinamide adenine dinucleotide phosphate + 5beta-cholestane-3alpha,7alpha-diol => h + Nicotinamide adenine dinucleotide phosphate - reduced + 7alpha-hydroxy-5beta-cholestan-3-one

Names: 3alpha,7alpha-Dihydroxy-5beta-cholestane:NADP+ oxidoreductase (B-specific); 3alpha,7alpha-Dihydroxy-5beta-cholestane:NADP+ oxidoreductase Bile acid biosynthesis; 3alpha,7alpha-dihydroxy-5beta-cholestane:NADP+ oxidoreductase (B-specific); 3alpha,7alpha-Dihydroxy-5beta-cholestane:NADP+ oxidoreductase (B-specific); (B-specific); 3alpha,7alpha-Dihydroxy-5beta-cholestane:NADP+ oxidoreductase; R04819; 3alpha-hydroxysteroid dehydrogenase (Re-specific); 3alpha-hydroxysteroid 3-dehydrogenase (Si-specific)
EC numbers: 1.1.1.213 (3alpha-hydroxysteroid dehydrogenase (Re-specific)); 1.1.1.50 (3alpha-hydroxysteroid 3-dehydrogenase (Si-specific))
Source identifiers: BiGG r0747, KEGG R04819, SABIO-RK 4467, ModelSEED rxn03293, VMH r0747
MetaNetX MNXR146800
